Notch/ADAM17 signaling pathway
Correlated Expression of Notch2 and ADAM17 in Primary Sjögren’s Syndrome Salivary Glands. Margherita Sisto, et al. J Clin Med. 2026 Jan;15(1). PMC12787134, F1

An overview of the Notch/ADAM17 signaling pathway. Representation of key events involved in activation of the Notch/ADAM17 pathway. Binding of ligands by a signal-sending cell leads the Notch receptor to a conformational change that undergoes the first proteolytic cleavage by ADAM17; subsequently, a second proteolytic cleavage by γ-secretase occurs that permits a nuclear translocation of the remaining NICD. This process leads to the association with the transcription factor CSL and transcriptional co-activator MAML to form a transcriptional activation complex. ADAM 17 (A Disintegrin And Metalloproteinase); CSL (suppressor of hairless); DLL4 (delta-like ligand 4); JAG (jagged); MAML (mastermind-like); NICD (Notch intracellular domain)

Candidate Homo sapiens genes, from OCR of the figure and alias matching: SRRT, PSMB6, YY1, DLL1, GNLY, NOTCH1, NOTCH2, NOTCH3, NOTCH4, ADAM17, CSHL1, RBPJ, SMPX
